3,6-dideoxy-D-ribo-hexose (cpd25673) in ModelSEED biochemistry

formula C6H12O4, charge 0, mass 148.0; SMILES C[C@@H](O)[C@@H](O)C[C@@H](O)C=O; InChIKey GNTQICZXQYZQNE-PBXRRBTRSA-N

Synonyms: D-paratose; alpha-D-paratopyranose; paratose

MetaCyc CPD-16415, CPD-9399

Formed in:
- H2O [inside] + ATP [inside] + 3,6-dideoxy-D-ribo-hexose [outside] => ADP [inside] + Phosphate [inside] + H+ [inside] + 3,6-dideoxy-D-ribo-hexose [inside] (rxn18431, EC 3.6.3.17)
- 3,6-dideoxy-D-ribo-hexose [outside] <=> 3,6-dideoxy-D-ribo-hexose [inside] (rxn29444)
- H+ [outside] + 3,6-dideoxy-D-ribo-hexose [outside] <=> H+ [inside] + 3,6-dideoxy-D-ribo-hexose [inside] (rxn29613)
- (2R,4S,5R)-2,4,5-trihydroxyhexanal <=> 3,6-dideoxy-D-ribo-hexose (rxn41045)